Organism: Homo sapiens
Modification: dephosphorylation

Substrates and sites (the sources may list a subunit or partner of the modifying enzyme):
- AKT1: Thr308 [SIGNOR; PMID 16495456]
- BCL2: Ser70 [SIGNOR; PMID 18845789]
- CASP3: Ser150 [SIGNOR; PMID 15569672]
- KIF20A: Ser878 [SIGNOR; PMID 27939310]

Enzyme: PPP2R5B
Protein name: Serine/threonine-protein phosphatase 2A 56 kDa regulatory subunit beta isoform